Possible Homo sapiens genes, matched automatically to the figure's text: NLRP3, HDAC6, MYD88, SIRT3, PGP

Caption: Mechanism of sulfhydration in bone metabolic diseases. In OA, GYY4137 accelerates H2S release, promotes NF-κB p65 cysteine sulfhydration, downregulates NLRP3, caspase1 and ROS, alleviates mitochondrial dysfunction, and ultimately relieves OA. In RA, H2S promotes Sp1 sulfhydration, downregulates HDAC6, MyD88 and NF-κB, and ultimately alleviates RA. In OP, GYY4137 accelerates H2S release. The released H2S alleviates OP in the following three ways. Firstly, H2S increases Ca2+ influx, promotes cysteine sulphhydration, upregulates the Wnt/β-catenin signaling pathway, and ultimately promotes osteogenic differentiation. Secondly, H2S promotes sulfhydration of SIRT3, improves mitochondrial function and inhibits BMSC senescence. Thirdly, H2S promotes the sulfhydration of ERp57, and increases intentional calcium and phosphorus absorption. In OS, HA-Lsdox accelerates H2S release, promotes the sulfhydration of Pgp, induces endoplasmic reticulum stress and apoptosis, and ultimately relieves OS. NLRP3: NOD-like receptor protein 3. NF-κB: nuclear factor kappa–B. caspase1: cysteinyl aspartate specific protease-1. Sp1: specificity protein 1. ROS: reactive oxygen species. HDAC6: histone deacetylase 6. MyD88: myeloid differentiation primary response 88. BMSC: bone marrow mesenchymal stem cell. ERp57: ER protein 57. HA-Lsdox: hyaluronylated liposomes. Pgp: P-glycoprotein
Paper: Targeting post-translational modifications: novel insights into bone metabolic diseases. Hui Kong, et al. J Adv Res. 2026 Mar;81(NA). PMC12957841, F5
Pathway figure: Sulfhydration in bone metabolic diseases
